Organism: Desulfovibrionales
Source: RegPrecise 3
Regulator type: Transcription factor
Regulation mode: repressor
Genomes: Desulfovibrio desulfuricans G20 (8 genes); Desulfovibrio vulgaris Hildenborough (6 genes); Desulfovibrio vulgaris str. Miyazaki F (5 genes); Desulfovibrio piger ATCC 29098 (5 genes); Desulfohalobium retbaense DSM 5692 (4 genes); Desulfovibrio desulfuricans subsp. desulfuricans str. ATCC 27774 (5 genes); Desulfomicrobium baculatum DSM 4028 (3 genes); Desulfovibrio salexigens DSM 2638 (5 genes); Desulfovibrio magneticus RS-1 (2 genes)
Most common sites: ATACCTTGATATGCAGATAT, ATATCAGGATATCTTGATAT, ATATGCGGATACATTGATAT, ACATCAACTTTTCTTGATTC, ATATTGATGAATCTTGATAT, ATATTACAATAGGTCGATAT

Regulated gene orthologs, most conserved first:
- sahR (Predicted regulator of methionine metabolism, ArsR family): 9 of 9 genomes (Dde_3135, DVU0606, DvMF_2579, DESPIG_01931, Dret_2302, Ddes_0040, Dbac_2305, Desal_3078, DMR_43430)
- ahcY (Adenosylhomocysteinase (EC 3.3.1.1)): 9 of 9 genomes (Dde_3134, DVU0607, DvMF_2580, DESPIG_01930, Dret_2301, Ddes_0039, Dbac_2304, Desal_3077, DMR_43440)
- metK (S-adenosylmethionine synthetase (EC 2.5.1.6)): 8 of 9 genomes (Dde_1496, DVU2449, DvMF_2941, DESPIG_01870, Dret_2300, Ddes_2287, Dbac_2303, Desal_1278)
- metF (5,10-methylenetetrahydrofolate reductase (EC 1.5.1.20)): 6 of 9 genomes (Dde_2525, DVU0997, DvMF_3034, DESPIG_02490, Ddes_2008, Desal_0814)
- panC (Pantoate--beta-alanine ligase (EC 6.3.2.1)): 5 of 9 genomes (Dde_1498, DVU2448, DvMF_2942, DESPIG_01871, Ddes_2286)
- metE (5-methyltetrahydropteroyltriglutamate--homocysteine methyltransferase (EC 2.1.1.14)): 3 of 9 genomes (Dde_2328, DVU3371, Desal_0813)
- metT (Methionine transporter MetT): 1 of 9 genomes (Dde_2476)
- bhmT (Betaine--homocysteine S-methyltransferase (EC 2.1.1.5)): 1 of 9 genomes (Dret_2255)

Regulog: SahR - Desulfovibrionales
Biological process: Methionine metabolism
Effector: S-adenosylhomocysteine
Regulator family: ArsR
